L-tryptophan biosynthesis in Methanothrix thermoacetophila (strain DSM 6194 / JCM 14653 / NBRC 101360 / PT) (Methanosaeta thermophila)

Class: Amino-acid biosynthesis

Sub-pathway: L-tryptophan from chorismate
Step 3 of 5: N-(5'-phosphoribosyl)anthranilate isomerase, gene trpF (Mthe_1540), UniProt A0B9D8, EC 5.3.1.24
  N-(5-phospho-beta-D-ribosyl)anthranilate = 1-(2-carboxyphenylamino)-1-deoxy-D-ribulose 5-phosphate [RHEA:21540]
  Evidence for the pathway: by sequence model
